Possible Homo sapiens genes, matched automatically to the figure's text: EGF, HGF, MTOR, EGFR, EPHA2, SKI, SON
Possible Mus musculus genes, matched automatically to the figure's text: Egf, Hgf, Mtor, Egfr, Epha2, Ski, Son

Caption: Hsp90-dependent modulation of proangiogenic signaling pathways in cancer. Hsp90 regulates multiple arms of angiogenic signaling in cancer. Key signaling molecules that are either direct clients or indirectly modulated by Hsp90 are shaded in red. One pathway that is commonly upregulated during tumorigenesis is the HIF/VEGF signaling axis. Tumor hypoxia and other stimuli induce HIF expression and subsequent activity, leading to a cascade of events that reinforce VEGF expression and angiogenesis. Importantly, several key mediators of this pathway, including HIF and VEGFR, are dependent upon Hsp90 for their function. As indicated, RTK activation also potently upregulates HIF via AKT/mTOR -mediated translation. RTKs additionally transactivate EphA2, a recently identified Hsp90 client protein known to participate in tumor vascularization. Providing another level of complexity, HIF also upregulates the expression of several RTK ligands (e.g., HGF and TGF-alpha), as well as RTK receptors (EGFR, IGFR), thereby reinforcing these signaling networks. Hsp90 additionally plays a role in NFκB-dependent VEGF expression and regulates downstream effectors of VEGF signaling, including AKT-mediated eNOS phosphorylation. Given the intertwining levels among Hsp90 and angiogenic signaling cascades, Hsp90 intervention is predicted to impair signaling at many levels within these redundant pathways, with the overall effect of suppressing tumor angiogenesis.
Paper: Hsp90 as a Gatekeeper of Tumor Angiogenesis: Clinical Promise and Potential Pitfalls. J. E. Bohonowych, et al. J Oncol. 2010;2010:412985. PMC2902748, F1
Pathway figure: Hsp90-dependent modulation of proangiogenic signaling pathways in cancer
